One subsystem of iEcE24377_1341, a genome-scale metabolic model of Escherichia coli O139:H28 str. E24377A: 10 reactions and 9 genes.

1. Phosphoribosylpyrophosphate synthetase, EC 2.7.6.1
   ATP + Alpha-D-Ribose 5-phosphate ⇌ AMP + H+ + 5-Phospho-alpha-D-ribose 1-diphosphate  (cytosol)
   Genes: prs [EcE24377A_1355]
   MetaNetX MNXR103215

2. ATP phosphoribosyltransferase, EC 2.4.2.17
   ATP + 5-Phospho-alpha-D-ribose 1-diphosphate → Diphosphate + 1-(5-Phosphoribosyl)-ATP  (cytosol)
   Genes: hisG [EcE24377A_2310]
   Rhea 18476, 18475; KEGG R01071; MetaNetX MNXR96132

3. Phosphoribosyl-ATP pyrophosphatase, EC 3.6.1.31
   H2O + 1-(5-Phosphoribosyl)-ATP → H+ + Diphosphate + 1-(5-Phosphoribosyl)-AMP  (cytosol)
   Genes: hisIE [EcE24377A_2317]
   Rhea 22829, 22828; KEGG R04035; MetaNetX MNXR103155

4. Phosphoribosyl-AMP cyclohydrolase, EC 3.5.4.19
   H2O + 1-(5-Phosphoribosyl)-AMP → 1-(5-Phosphoribosyl)-5-[(5-phosphoribosylamino)methylideneamino]imidazole-4-carboxamide  (cytosol)
   Genes: hisIE [EcE24377A_2317]
   Rhea 20049, 20050; KEGG R04037; MetaNetX MNXR103154

5. 1-(5-phosphoribosyl)-5-[(5-phosphoribosylamino)methylideneamino)imidazole-4-carboxamide isomerase, EC 5.3.1.16
   1-(5-Phosphoribosyl)-5-[(5-phosphoribosylamino)methylideneamino]imidazole-4-carboxamide ⇌ 5-[(5-phospho-1-deoxyribulos-1-ylamino)methylideneamino]-1-(5-phosphoribosyl)imidazole-4-carboxamide  (cytosol)
   Genes: hisA [EcE24377A_2315]
   Rhea 15471, 15472; KEGG R04640; MetaNetX MNXR103169

6. Imidazole-glycerol-3-phosphate synthase, EC 4.1.3.-, 2.4.2.-
   L-Glutamine + 5-[(5-phospho-1-deoxyribulos-1-ylamino)methylideneamino]-1-(5-phosphoribosyl)imidazole-4-carboxamide → 5-Amino-1-(5-Phospho-D-ribosyl)imidazole-4-carboxamide + D-erythro-1-(Imidazol-4-yl)glycerol 3-phosphate + L-Glutamate + H+  (cytosol)
   Genes: hisH [EcE24377A_2314] and hisF [EcE24377A_2316]
   Rhea 24796, 24794; KEGG R04558; MetaNetX MNXR100811

7. Imidazoleglycerol-phosphate dehydratase, EC 4.2.1.19
   D-erythro-1-(Imidazol-4-yl)glycerol 3-phosphate → H2O + 3-(Imidazol-4-yl)-2-oxopropyl phosphate  (cytosol)
   Genes: hisB [EcE24377A_2313]
   Rhea 11041, 11043; KEGG R03457; MetaNetX MNXR100813

8. Histidinol-phosphate transaminase, EC 2.6.1.9
   L-Glutamate + 3-(Imidazol-4-yl)-2-oxopropyl phosphate → 2-Oxoglutarate + L-Histidinol phosphate  (cytosol)
   Genes: hisC [EcE24377A_2312]
   Rhea 23747, 23745; KEGG R03243; MetaNetX MNXR95852

9. Histidinol-phosphatase, EC 3.1.3.15
   H2O + L-Histidinol phosphate → L-Histidinol + Phosphate  (cytosol)
   Genes: hisB [EcE24377A_2313]
   Rhea 14466, 14467; KEGG R03013; MetaNetX MNXR100642

10. Histidinol dehydrogenase, EC 1.1.1.23
   H2O + L-Histidinol + 2 NAD+ → 3 H+ + L-Histidine + 2 NADH  (cytosol)
   Genes: hisD [EcE24377A_2311]
   Rhea 20641, 20642; KEGG R01158; MetaNetX MNXR100587

Subsystem: Histidine Metabolism